(4E,9R,11R)-9,11-dihydroxy-29-(4-hydroxyphenyl)-4-methylnonacos-4-en-3-one (cpd34237) in ModelSEED biochemistry

formula C36H62O4, charge 0, mass 558.883; SMILES CCC(=O)/C(C)=C/CCC[C@@H](O)C[C@H](O)CCCCCCCCCCCCCCCCCCc1ccc(O)cc1; InChIKey KZXRFXYFKHFOCJ-CGCKAVPNSA-N

Synonyms: C36-phenolphthiodiolenone A

MetaCyc CPD-18660

Formed in:
- H+ + (4E,9R,11R)-9,11-dihydroxy-29-(4-hydroxyphenyl)-2,4-dimethyl-3-oxononacos-4-enoate => CO2 + (4E,9R,11R)-9,11-dihydroxy-29-(4-hydroxyphenyl)-4-methylnonacos-4-en-3-one (rxn43571)
Consumed in:
- NADPH + H+ + (4E,9R,11R)-9,11-dihydroxy-29-(4-hydroxyphenyl)-4-methylnonacos-4-en-3-one => NADP + (4S,9R,11R)-9,11-dihydroxy-29-(4-hydroxyphenyl)-4-methylnonacosan-3-one (rxn40555, EC 1.1.1.M10)